Organism: Bacillus pumilus SAFR-032
Source: RegPrecise 3
Regulator type: RNA regulatory element
Size: 2 genes in 2 operons
Method: comparative genomics reconstruction; positions are relative to the first gene's start codon

Regulated operons:
- COG1301. Element: ATAACCACACGCTTA... at -210 (score 100.1). Genes: COG1301 (BPUM_0421): Sodium:dicarboxylate symporter family protein, COG1301.
- ydaO. Element: AAGACCAATCGCTGA... at -257 (score 103.8). Genes: ydaO (BPUM_0406): Putative metabolite transporter, COG0531.

Regulon: ydaO-yuaA regulon
Biological process: Cell wall metabolism; Osmotic stress response
Regulator family: RF00379
Regulog: ydaO-yuaA - Bacillales
